Transport systems of one family in the Transporter Classification Database (Auxiliary transport proteins).

Cold-sensitive fermentation (CSF1) protein of 2985 aas. It is a tube-forming lipid transport protein which provides phosphatidylethanolamine for glycosylphosphatidylinositol (GPI) anchor synthesis in the endoplasmic reticulum (Toulmay et al. 2022). It is required for the uptake of glucose and other nutrients at low temperature (Tokai et al. 2000).
Example: CSF1 of Saccharomyces cerevisiae [Yeast]
Protein: CSF1 (Q12150) - Protein CSF1 - Saccharomyces cerevisiae (strain ATCC 204508 / S288c) (Baker's yeast) - 1 TMS - Membrane / Single-pass type II membrane protein
PMIDs: 9169871, 10781556

Bridge-like lipid transfer protein family member 1 C-terminal domain-containing protein, Lpd-1 or LPD3, of 4018 aas and at least one N-terminal TMS, but several additional potential TMSs. It is a tube-forming lipid transport protein which provides phosphatidylethanolamine for glycosylphosphatidylinositol (GPI) anchor synthesis in the endoplasmic reticulum. It also plays a role in endosomal trafficking and endosome recycling, and is involved in the actin cytoskeleton and cilia structural dynamics (Kane et al. 2019). It acts as a regulator of phagocytosis (Jeng et al. 2019). The structural basis of bulk lipid transfer by bridge-like lipid transfer protein LPD-3 in C. elegans has been solved (Kang et al. 2024).
Example: Lpd-1 of Caenorhabditis elegans
Protein: NP_001300464 - NP_001300464.1 Bridge-like lipid transfer protein family member 1 C-terminal domain-containing protein - Caenorhabditis elegans - 1 TMS

Bridge-like lipid transfer protein family member 1, Bltp1, of 5005 aas with one N-terminal TMS plus possibly additional TMSs elsewhere. It is a tube-forming lipid transport protein which provides phosphatidylethanolamine for glycosylphosphatidylinositol (GPI) anchor synthesis in the endoplasmic reticulum, and it plays a role in endosomal trafficking and endosome recycling. It may also be involved in the actin cytoskeleton and cilia structural dynamics (Kane et al. 2019) while also acting as a regulator of phagocytosis (Jeng et al. 2019).
Example: Bltp1 of Homo sapiens
Substrates: phosphatidylethanolamine, lipid
Protein: BLTP1 (Q2LD37) - Bridge-like lipid transfer protein family member 1 - Homo sapiens (Human) - 4 TMS - Cell membrane / Single-pass membrane protein

LPD-3 of 3371 aas with at least one N-terminal TMS and possibly more.
Example: LPD-3 of Pristionchus pacificus
Substrates: lipid
Protein: KAF8368165.1 - Length: - Pristionchus pacificus

Name of this entry: The Auxiliary Nutrient Transporter (ANT) Family (TC 8.A.6).